Relations of Homo sapiens CCDC115 in Comparative Toxicogenomics Database, through Pathway Commons
This database curates links between chemicals and genes. Its gene-to-gene pairs are inferred by rule, often only because both genes are linked to the same chemical, so the cited papers may not show a direct effect.

CCDC115 has its state changed by AQP7 [PMID 11972053, 32406909]; AQP9 [PMID 11972053, 19341753, 32406909]; AS3MT [PMID 28537708, 32406909]; CTSL [PMID 23968587, 32406909]; GSTO1 [PMID 16930657, 32406909]; PNP [PMID 12928150, 19248796, 32406909]; SLCO1B1 [PMID 16479312, 32406909].
CCDC115 is affected by (+)-catechin [PMID 24763279]; 17beta-estradiol [PMID 22574217]; arsenite(3-) [PMID 32406909]; bisphenol A [PMID 25047013, 32981897]; cisplatin [PMID 27392435]; copper(II) sulfate [PMID 19549813]; cyclosporin A [PMID 25562108]; dicrotophos [PMID 28302478]; formaldehyde [PMID 23649840]; leflunomide [PMID 28988120]; sodium arsenite [PMID 22714537, 29361514]; sunitinib [PMID 31533062]; valproic acid [PMID 23179753, 25979313].
CCDC115 is in a complex with G3BP1.